Pathway figure: Experimental overview
Paper: Comparison of Global versus Epidermal Growth Factor Receptor Pathway Profiling for Prediction of Lapatinib Sensitivity in Bladder Cancer. Dmytro M Havaleshko, et al. Neoplasia. 2009 Nov;11(11):1185-1193. PMC2767220, F1

Caption: Experimental overview. Schematic overview for the development of prediction models for lapatinib sensitivity in human bladder cancer cell lines. Thirty-nine bladder cancer cell lines were subjected to in vitro determination of lapatinib sensitivity, baseline microarray gene expression profiling, and EGFR pathway phosphoprotein profiling by reverse-phase protein microarrays in parallel. Using these data for cell lines showing in vitro sensitivity and resistance to lapatinib through the MiPP algorithm, models were developed and evaluated based on all microarray data, EGFR pathway phosphoprotein data and a subset of array data for known EGFR pathway proteins.
